sarcinaxanthin diglucoside biosynthesis

Organisms with evidence: Corynebacterium glutamicum, Micrococcus luteus, Corynebacterium glutamicum ATCC 13032
Source: MetaCyc
The source copy stores no step order; order and directions below are inferred from shared metabolites.

Identifier: PWY-7946
Pathway class: C50 Carotenoid Biosynthesis
Expected taxonomic range: Actinobacteria

Reaction steps:
1. prenyl diphosphate + all-trans-lycopene + H2O + an oxidized unknown electron carrier => nonaflavuxanthin + diphosphate + a reduced unknown electron carrier (EC 2.5.1.149; RXN18HP-8)
   enzyme: lycopene elongase/hydratase [Corynebacterium glutamicum], encoded by crtEb (Q93QX2)
   enzyme: lycopene elongase/hydratase (nonaflavuxanthin-forming) [Micrococcus luteus], encoded by crtE2 (C5C7A1)
2. prenyl diphosphate + nonaflavuxanthin + H2O + an oxidized unknown electron carrier => flavuxanthin + diphosphate + a reduced unknown electron carrier (EC 2.5.1.149; RXN18HP-9)
   enzyme: nonaflavuxanthin elongase/hydratase [Corynebacterium glutamicum], encoded by crtEb (Q93QX2)
   enzyme: nonaflavuxanthin elongase/hydratase (flavuxanthin-forming) [Micrococcus luteus], encoded by crtE2 (C5C7A1)
3. flavuxanthin => sarcinaxanthin (EC 5.5.1.M10; RXN-19171)
   enzyme: flavuxanthin γ-cyclase [Corynebacterium glutamicum], encoded by crtYf (Q8NSP7) + crtYe (Q8NSP6)
   enzyme: flavuxanthin γ-cyclase [Micrococcus luteus], encoded by crtYh (C5C799) + crtYg (C5C7A0)
4. UDP-α-D-glucose + sarcinaxanthin => sarcinaxanthin monoglucoside + UDP + H+ (EC 2.4.1.M35; RXN-19175)
   enzyme: sarcinaxanthin glucosyltransferase [Micrococcus luteus], encoded by crtX (C5C797)
   enzyme: sarcinaxanthin glucosyltransferase [Corynebacterium glutamicum], encoded by crtX (Q8NSN7)
5. UDP-α-D-glucose + sarcinaxanthin monoglucoside => sarcinaxanthin diglucoside + UDP + H+ (EC 2.4.1.M35; RXN-19176)
   enzyme: sarcinaxanthin monoglucoside glucosyltransferase [Micrococcus luteus], encoded by crtX (C5C797)

Genes (7): crtEb, crtE2, crtYf, crtYe, crtYh, crtYg, crtX
